Regulon: GntR regulon
Organism: Staphylococcus aureus subsp. aureus N315
Source: RegPrecise 3
Regulator type: Transcription factor
Regulation mode: repressor
Size: 3 genes in 1 operons
Method: comparative genomics reconstruction; positions are relative to the first gene's start codon
Biological process: Gluconate utilization
Effector: Gluconate
Regulator family: GntR/Others
Regulator locus tag: SA2295
Regulog: GntR - Staphylococcaceae

Regulated operons:
Operon gntR-gntK-gntP
  Site: ATACTTGTATACAAGTAT at -42 (score 7.1)
  gntR (SA2295): gluconate operon transcriptional repressor
  gntK (SA2294): gluconokinase
  gntP (SA2293): gluconate permease
